Automatic matches of the figure's words to Homo sapiens gene names (unchecked): MYC, KDM2B, AN, KDM5A, NSG2

Caption: Overview of KDM2B mediated molecular mechanisms in cancer development. KDM2B acts as a double-edged sword in cancer development. On one hand, KDM2B inhibits p15Ink4bpathway, increases oxidative phosphorylation and enhances KDM5A/MYC protein expression, which promotes cancer cell proliferation. Becides, KDM2B recruits PRC and Nsg2 to enhance cell migration and controls self-renewal of cancer stem cells. On the other hand, KDM2B inhibits ribosomal RNA genes, MYC protein, and promots c-Fos ubiquitylation, which led to a decrease of cancer cell proliferation.
Paper: The critical role of histone lysine demethylase KDM2B in cancer. Meina Yan, et al. Am J Transl Res. 2018;10(8):2222-2233. PMC6129528, F6
Pathway figure: Overview of KDM2B mediated molecular mechanisms in cancer development
